# Unfolded Protein Response
Organism: Homo sapiens
SIGNOR pathway: SIGNOR-UPR

Causal relations, from stimulus to outcome:
Unfolded_Proteins (stimulus) down-regulates HSPA5 (indirect).
  Evidence (PMID 31226023; Homo sapiens): In the stressed ER, protein chaperone GRP78 binds to unfolded proteins and dissociates from the luminal domain of PERK, leading to oligomerization and activation of PERK by autophosphorylation.

Unfolded_Proteins (stimulus) up-regulates ERN1 (indirect).
  Evidence (PMID 31226023; Homo sapiens): Besides being activated like PERK via dissociation of GRP78, IRE1 is also activated by direct binding of the unfolded protein to its N-terminal luminal domain

ERN1 (Serine/threonine-protein kinase/endoribonuclease IRE1) up-regulates the activity of ERN1 by phosphorylation at Tyr628 (EHPNVIRyFCTEKDR).
  Evidence (PMID 25968568; in vitro): IRE1 transduces the unfolded protein response by splicing XBP1 through its C-terminal cytoplasmic kinase-RNase region. IRE1 autophosphorylation is coupled to RNase activity through formation of a back-to-back dimer, although the conservation of the underlying molecular mechanism is not clear from existing structures.

ERN1 up-regulates the activity of XBP1 [nuclear factor] by phosphorylation.
  Evidence (PMID 36001995; Homo sapiens): IRE1α phosphorylates and activates the XBP1 transcription factor XBP1 via its kinase activity.

ERN1 up-regulates the activity of TRAF2 by binding.
  Evidence (PMID 18519638; Mus musculus; P00441:p.Gly94Ala (mutation causing interaction); P00441:p.Gly86Arg (mutation causing interaction); P00441:p.Ala5Val (mutation causing interaction)): Activated IRE1 has been demonstrated to recruit TRAF2 and ASK1 on the ER membrane and thus to activate ASK1 ASK1 was found to associate with IRE1 only in the presence of TRAF2 and SOD1mut (Fig. 4B), suggesting that SOD1mut induces formation of an IRE1–TRAF2–ASK1 complex on the ER membrane and thus activates ASK1 by triggering ER stress-induced IRE1 activation.

HSPA5 (Endoplasmic reticulum chaperone BiP) down-regulates the activity of ERN1 by binding.
  Evidence (PMID 31226023; Homo sapiens): Besides being activated like PERK via dissociation of GRP78, IRE1 is also activated by direct binding of the unfolded protein to its N-terminal luminal domain

HSPA5 down-regulates the activity of EIF2AK3 by binding.
  Evidence (PMID 31226023; Homo sapiens): In the stressed ER, protein chaperone GRP78 binds to unfolded proteins and dissociates from the luminal domain of PERK, leading to oligomerization and activation of PERK by autophosphorylation.

HSPA5 down-regulates the activity of ATF6 by binding.
  Evidence (PMID 31226023; Homo sapiens): Similar to PERK and IRE1, ATF6 is activated by ER stress-induced dissociation from GRP78

HSPA5 up-regulates Chaperone-mediated protein folding (phenotype) (indirect).
  Evidence (PMID 28286085): The HSPA5 gene encodes the binding immunoglobulin protein (BiP), an Hsp70 family chaperone localized in the ER lumen. When unfolded/misfolded proteins in the ER overwhelm the capacity of protein folding machinery, BiP can initiate the unfolded protein response (UPR), decrease unfolded/misfolded protein load, induce autophagy, and crosstalk with apoptosis machinery to assist in the cell survival decision.

ATF6 (Cyclic AMP-dependent transcription factor ATF-6 alpha) increases the expression of HSPA5 by transcriptional regulation.
  Evidence (PMID 14973138; Homo sapiens, HeLa cell): Accordingly, N-terminal fragments of each ATF6 isoform (N-ATF6α and N-ATF6β) were overexpressed in HeLa cells and the effects on GRP78 induction were assessed. When expressed at similar levels, N-ATF6α conferred ∼200-fold greater GRP78 promoter activation than N-ATF6β.

ATF6 up-regulates Chaperone-mediated protein folding (phenotype) (indirect).
  Evidence (PMID 31226023; Homo sapiens): Apart from ER protein chaperones, ATF6 also induces the expression of CHOP and XBP1, thereby connecting the three UPR branches into an integrated signaling network

ATF6 increases the expression of DDIT3 [nuclear factor] by transcriptional regulation.
  Evidence (PMID 31226023; Homo sapiens): Apart from ER protein chaperones, ATF6 also induces the expression of CHOP and XBP1, thereby connecting the three UPR branches into an integrated signaling network

ATF6 increases the expression of XBP1 by transcriptional regulation.
  Evidence (PMID 31226023; Homo sapiens): Apart from ER protein chaperones, ATF6 also induces the expression of CHOP and XBP1, thereby connecting the three UPR branches into an integrated signaling network

TRAF2 (TNF receptor-associated factor 2) up-regulates the activity of MAP3K5 by binding.
  Evidence (PMID 10688666; Homo sapiens): Tnf receptor (tnfr) associated factor 2 (traf2), an adapter protein that couples tnfrs to the sapks and p38s, can activate ask1 in vivo and can interact in vivo with the amino- and carboxyl-terminal noncatalytic domains of the ask1 polypeptide

EIF2AK3 (Eukaryotic translation initiation factor 2-alpha kinase 3) down-regulates the activity of EIF2S1 by phosphorylation.
  Evidence (PMID 31226023; Homo sapiens): Activated PERK phosphorylates the α subunit of eukaryotic initiation factor 2 (eIF2α), which inhibits the conversion of inactive GDP-bound eIF2α back to the active GTP-bound form, thereby suppressing translation initiation.

EIF2AK3 up-regulates the quantity of PPP1R15A by transcriptional regulation.
  Evidence (PMID 11381086; Homo sapiens): GADD34 induction in the UPR was dependent on the activity of the ER stress–inducible eIF2α kinase PERK

PPP1R15A (Protein phosphatase 1 regulatory subunit 15A) up-regulates the activity of PPP1CA by binding.
  Evidence (PMID 11381086; in vitro): GADD34 formed a complex with the catalytic subunit of protein phosphatase 1 (PP1c) that specifically promoted the dephosphorylation of eIF2α in vitro. Mutations that interfered with the interaction with PP1c prevented the dephosphorylation of eIF2α and blocked attenuation of CHOP by GADD34

EIF2S1 (Eukaryotic translation initiation factor 2 subunit 1) increases the expression of ATF4 [nuclear factor] by transcriptional regulation (indirect).
  Evidence (PMID 24714526; Homo sapiens): Reduction of globin inclusions and induction of ATF4 and HbF by the HRI-eIF2αP signaling provide strong bases for targeting this pathway for novel pharmaceutical therapy of hemoglobinopathy.

XBP1 (X-box-binding protein 1) up-regulates Chaperone-mediated protein folding (phenotype) (indirect).
  Evidence (PMID 15598891; Homo sapiens): ATF6 and XBP1 are transcription factors activated specifically in response to endoplasmic reticulum (ER) stress. Three cis-acting elements capable of binding to ATF6, XBP1 or both have been identified to date, namely ER stress-response element (ERSE), unfolded protein response element (UPRE) and ERSE-II. ERSE controls the expression of ER-localized molecular chaperones such as BiP that can refold unfolded proteins in the ER; transcription from ERSE is fully activated by ATF6 even in the absence of XBP1. In contrast, transcription from UPRE depends solely on XBP1 and it has been suggested that UPRE may control the expression of components of the ER-associated degradation system that can degrade unfolded proteins in the ER.

MAP3K5 (Mitogen-activated protein kinase kinase kinase 5) up-regulates the activity of MAP2K4 by phosphorylation at Thr261 (LVDSIAKtRDAGCRP).
  Evidence (PMID 8974401; Homo sapiens): A map kinase kinase kinase (mapkkk), termed ask1, was identified that activated two different subs of map kinase kinases (mapkk), sek1 (or mkk4) and mkk3/mapkk6 (or mkk6), which in turn activated stress-activated protein kinase (sapk, also known as jnk;c-jun amino-terminal kinase)

DDIT3 (DNA damage-inducible transcript 3 protein) [nuclear factor] increases the expression of PPP1R15A by transcriptional regulation.
  Evidence (PMID 31226023; Homo sapiens): ATF4 also induces another bZIP protein C/EBP-homologous protein (CHOP), which is responsible for triggering apoptosis in cells under prolonged ER stress. ATF4 and CHOP further induce growth arrest and DNA damage–inducible protein 34 (GADD34),a regulatory subunit of protein phosphatase 1 (PP1) that dephosphorylates eIF2α. This negative feedback mechanism enables protein synthesis to resume after resolution of ER stress.

DDIT3 [nuclear factor] up-regulates Apoptosis (phenotype) (indirect).
  Evidence (PMID 31226023; Homo sapiens): ATF4 also induces another bZIP protein C/EBP-homologous protein (CHOP), which is responsible for triggering apoptosis in cells under prolonged ER stress. ATF4 and CHOP further induce growth arrest and DNA damage–inducible protein 34 (GADD34),a regulatory subunit of protein phosphatase 1 (PP1) that dephosphorylates eIF2α. This negative feedback mechanism enables protein synthesis to resume after resolution of ER stress.

MAP2K4 (Dual specificity mitogen-activated protein kinase kinase 4) up-regulates the activity of MAPK8 by phosphorylation at Tyr185 (TSFMMTPyVVTRYYR), Thr183 (AGTSFMMtPYVVTRY).
  Evidence (PMID 9724739; Homo sapiens, HEK-293 cell): MKK4/7, in turn, phosphorylates JNK on residues 183 and 185 (17 –20). Activated JNK phosphorylates its substrates, c-Jun, ATF2, ELK1, and p53

PPP1CA (Serine/threonine-protein phosphatase PP1-alpha catalytic subunit) down-regulates the activity of EIF2S1 by dephosphorylation at Ser51 (S-->L).
  Evidence (PMID 11381086; Homo sapiens): These experiments establish a strong correlation between PP1c binding by GADD34 and inactivation of the integrated stress response. Mutants of GADD34 that were incapable of inhibiting CHOP::GFP were also inactive in promoting eIF2α phosphatase activity in vitro (Fig. 6 D), supporting a role for eIF2α dephosphorylation in the inhibition of the integrated stress response.

ATF4 (Cyclic AMP-dependent transcription factor ATF-4) [nuclear factor] increases the expression of PPP1R15A by transcriptional regulation.
  Evidence (PMID 31226023; Homo sapiens): ATF4 also induces another bZIP protein C/EBP-homologous protein (CHOP), which is responsible for triggering apoptosis in cells under prolonged ER stress. ATF4 and CHOP further induce growth arrest and DNA damage–inducible protein 34 (GADD34),a regulatory subunit of protein phosphatase 1 (PP1) that dephosphorylates eIF2α. This negative feedback mechanism enables protein synthesis to resume after resolution of ER stress.

ATF4 [nuclear factor] increases the expression of DDIT3 [nuclear factor] by transcriptional regulation.
  Evidence (PMID 31226023; Homo sapiens): ATF4 also induces another bZIP protein C/EBP-homologous protein (CHOP), which is responsible for triggering apoptosis in cells under prolonged ER stress. ATF4 and CHOP further induce growth arrest and DNA damage–inducible protein 34 (GADD34),a regulatory subunit of protein phosphatase 1 (PP1) that dephosphorylates eIF2α. This negative feedback mechanism enables protein synthesis to resume after resolution of ER stress.

MAPK8 (Mitogen-activated protein kinase 8) down-regulates the activity of BCL2 by phosphorylation at Ser87 (AAAGPALsPVPPVVH).
  Evidence (PMID 10567572; Homo sapiens): Jnk1-mediated phosphorylation of bcl-2 regulates starvation-induced autophagy.

MAPK8 up-regulates BCL2 by phosphorylation at Ser70 (RDPVARTsPLQTPAA).
  Evidence (PMID 18570871; Homo sapiens): Together, our findings demonstrate that jnk1-mediated multisite phosphorylation of bcl-2 stimulates starvation-induced autophagy by disrupting the bcl-2/beclin 1 complex.

BCL2 (Apoptosis regulator Bcl-2) down-regulates Apoptosis (phenotype) (indirect).
  Evidence (PMID 1286168; Homo sapiens): Bcl-2 functions to inhibit apoptosis in a variety of in vitro and in vivo experiments, suggesting interference with a central mechanism of apoptosis

Genes: ATF4, ATF6, BCL2, DDIT3, EIF2AK3, EIF2S1, ERN1, HSPA5, MAP2K4, MAP3K5, MAPK8, PPP1CA, PPP1R15A, TRAF2, XBP1